MNXR192033: RE3556

Reaction: prostaglandin A1 (MNXM1108266) = prostaglandin C1 (MNXM1108268)
Mass and charge balanced.
Compounds:
- prostaglandin A1 (MNXM1108266; chebi:57398), C20H31O4, charge -1, SMILES CCCCC[C@H](O)/C=C/[C@H]1C=CC(=O)[C@@H]1CCCCCCC(=O)[O-]
- prostaglandin C1 (MNXM1108268; chebi:57399), C20H31O4, charge -1, SMILES CCCCC[C@H](O)/C=C/C1=CCC(=O)[C@@H]1CCCCCCC(=O)[O-]
EC numbers: 5.3.3.9 (prostaglandin-A1 Delta-isomerase)

The same reaction in each source database:
- BiGG RE3556C (RE3556): Prostaglandin C1(1-) = Prostaglandin A1(1-)
- KEGG R04565: (13E)-(15S)-15-Hydroxy-9-oxoprosta-10,13-dienoate <=> (13E)-(15S)-15-Hydroxy-9-oxoprosta-11,13-dienoate
- MetaCyc PROSTAGLANDIN-A1-DELTA-ISOMERASE-RXN: prostaglandin A1 = prostaglandin C1
- Rhea 10460: prostaglandin A1 = prostaglandin C1
- ModelSEED rxn03138 (R04565; (13E)-(15S)-15-hydroxy-9-oxoprosta-10,13-dienoate delta10-delta11-isomerase; prostaglandin A isomerase; prostaglandin-A1 delta-isomerase): PGA1 = Prostaglandin C1
- VMH RE3556C: prostaglandin A1(1-) => prostaglandin C1(1-)
